iAM_Pk459: Folate Metabolism
Organism: Plasmodium knowlesi strain H
9 reactions and 7 genes.
The model file names no subsystems; reactions are grouped by the subsystem or pathway that their identifiers have in BiGG, VMH, KEGG or MetaCyc, so a group may be only a fragment of its pathway.

reaction | equation | compartment | EC | gene rule | PMID
AKP1: Alkaline phosphatase  Dihydroneopterin | 2-Amino-4-hydroxy-6-(erythro-1,2,3-trihydroxypropyl)dihydropteridine triphosphate + 3 H2O => Dihydroneopterin + 2 H+ + 3 Phosphate | cytosol | 3.1.3.1 | PKNH_1445500 | -
HPPK: 2-amino-4-hydroxy-6-hydroxymethyldihydropteridine diphosphokinase | 2 Amino 4 hydroxy 6 hydroxymethyl 7 8 dihydropteridine + ATP => 2 Amino 4 hydroxy 6 hydroxymethyl 7 8 dihydropteridine diphosphate + AMP + H+ | cytosol | - | PKNH_1429900 | -
FOLD3: Dihydropteroate synthase | 2 Amino 4 hydroxy 6 hydroxymethyl 7 8 dihydropteridine diphosphate + 4-Aminobenzoate => Dihydropteroate + Diphosphate | cytosol | 2.5.1.15 | PKNH_1429900 | -
MTHFD: Methylenetetrahydrofolate dehydrogenase (NADP) | 5,10-Methylenetetrahydrofolate + NADP+ <=> 5,10-Methenyltetrahydrofolate + NADPH | cytosol | 1.5.1.5 | PKNH_1118800 | -
MTHFC: Methenyltetrahydrofolate cyclohydrolase | H2O + 5,10-Methenyltetrahydrofolate => 10-Formyltetrahydrofolate + H+ | cytosol | 3.5.4.9, 1.5.1.15 | PKNH_1118800 | -
THFAT: Tetrahydrofolate aminomethyltransferase | H2O + 5,10-Methenyltetrahydrofolate => 5-Formyltetrahydrofolate + H+ | cytosol | 2.1.2.10 | PKNH_1105800 or PKNH_1257400 or PKNH_1229900 | -
MTHFR2: 5,10-methylenetetrahydrofolate reductase (NADH) | 2 H+ + 5,10-Methylenetetrahydrofolate + NADH => 5-Methyltetrahydrofolate + NAD+ | cytosol | 1.5.1.20 | - | -
MTHFR3: 5 10 methylenetetrahydrofolatereductase  NADPH | 2 H+ + 5,10-Methylenetetrahydrofolate + NADPH => 5-Methyltetrahydrofolate + NADP+ | cytosol | 1.5.1.20 | - | -
FPGS: Folylpolyglutamate synthetase | 4 ATP + 4 L-Glutamate + 5,6,7,8-Tetrahydrofolate => Pentaglutamyl folate (THF) + 4 ADP + 4 H+ + 4 Phosphate | cytosol | - | PKNH_1204000 | -